Organism: Homo sapiens
Category: Drug Action

Compounds and other labels in the diagram:
Pefloxacin

Pathway: Pefloxacin Drug Metabolism Action Pathway (PW144609)